traxoprodil mesylate
organism not stated, Comparative Toxicogenomics Database, MeSH C095106

Interactions in context:
- traxoprodil mesylate binds to and results in decreased activity of GRIN2B protein (PMID 15140647, 18759356)
